tRNA TpsiC (cpd11947) in ModelSEED biochemistry

formula C20H27N2O21P3R2, charge -4, mass 727.0

Synonyms: tRNA containing ribothymidine at position 54

KEGG C03446

Formed in:
- 5-10-Methylenetetrahydrofolate + FADH2 + tRNA UpsiC <=> FAD + Tetrahydrofolate + tRNA TpsiC (rxn06459, EC 2.1.1.74)
- S-Adenosyl-L-methionine + tRNA UpsiC <=> S-Adenosyl-homocysteine + H+ + tRNA TpsiC (rxn11951, EC 2.1.1.35)